MNXR144044: RXN-7066.c

Reaction: UDP (MNXM1102128) + H(+) (MNXM1) + curcumin 4'-O-beta-D-gentiobiosyl 4''-O-beta-D-glucoside (MNXM8469) = curcumin 4'-O-beta-D-gentiobioside (MNXM11211) + UDP-alpha-D-glucose (MNXM1364019)
Mass and charge balanced.
EC numbers: 2.4.1; 2.4.1.-

The same reaction in each source database:
- MetaCyc RXN-7066: UDP-alpha-D-glucose + curcumin 4'-O-beta-D-gentiobioside => H+ + curcumin 4'-O-beta-D-gentiobiosyl 4''-O-beta-D-glucoside + UDP
- ModelSEED rxn24236 (RXN-7066.c): curcumin 4'-O-beta-D-gentiobioside + UDP-GLUCOSE = UDP + curcumin 4'-O-beta-D-gentiobiosyl 4''-O-beta-D-glucoside
- ModelSEED rxn37279 (RXN-7066.c.metaexp.CPD-12575): UDP-glucose + curcumin 4'-O-beta-D-gentiobioside = UDP + curcumin 4'-O-beta-D-gentiobiosyl 4''-O-beta-D-glucoside
